EC 2.7.13.3: histidine kinase (BRENDA) (part 6 of 16)
Variants in Synechocystis sp.: N309A (site-directed mutagenesis, the Hik33n-SphSc mutant shows only slightly reduced expression under non-stressed conditions and highly reduced expression under salt-stressed conditions compared to unaltered Hik33n-SphSc) [Shimura 2012]; Q411E (site-directed mutagenesis, the Hik33n-SphSc mutant shows normal expression under non-stressed conditions and highly reduced expression under salt-stressed conditions compared to unaltered Hik33n-SphSc) [Shimura 2012]; R377A (site-directed mutagenesis, the Hik33n-SphSc mutant shows only slightly reduced expression under non-stressed conditions and highly reduced expression under salt-stressed conditions compared to unaltered Hik33n-SphSc) [Shimura 2012]; R400S/R404A (site-directed mutagenesis, the Hik33n-SphSc mutant shows normal expression under non-stressed conditions and highly reduced expression under salt-stressed conditions compared to unaltered Hik33n-SphSc) [Shimura 2012]; R404A (site-directed mutagenesis, the Hik33n-SphSc mutant shows normal expression under non-stressed conditions and highly reduced expression under salt-stressed conditions compared to unaltered Hik33n-SphSc) [Shimura 2012]; R415E (site-directed mutagenesis, the mutation might change the dimeric configuration of the PAS domain, thereby enhancing the negative effect on kinase activity. The Hik33n-SphSc mutant shows reduced expression under non-stressed and salt-stressed conditions compared to unaltered Hik33n-SphSc) [Shimura 2012]; T409V (site-directed mutagenesis, the Hik33n-SphSc mutant shows only slightly reduced expression under non-stressed conditions and no expression under salt-stressed conditions compared to unaltered Hik33n-SphSc) [Shimura 2012]; T414V (site-directed mutagenesis, the Hik33n-SphSc mutant shows only slightly reduced expression under non-stressed conditions and no expression under salt-stressed conditions compared to unaltered Hik33n-SphSc) [Shimura 2012]; V395A (site-directed mutagenesis, the Hik33n-SphSc mutant shows only slightly reduced expression under non-stressed conditions and highly reduced expression under salt-stressed conditions compared to unaltered Hik33n-SphSc) [Shimura 2012]; W318A (site-directed mutagenesis, the mutation might change the dimeric configuration of the PAS domain, thereby enhancing the negative effect on kinase activity. The W318A-mutated PAS domain of Hik33 also forms dimer in the assay. The Hik33n-SphSc mutant shows reduced expression under non-stressed and salt-stressed conditions compared to unaltered Hik33n-SphSc) [Shimura 2012]
Subunits in Synechocystis sp.: x * 74500 [Bartsevich 1995]; dimer (the Cph1 protein forms dimers through the C-terminal region) [Park 2000]; analysis of the enzyme subdomains of the N-terminal region [Shimura 2012]; Hik33 has several subdomains in its N-terminal region, two of which are transmembrane (TM) helices (TM1 and TM2), and it is located on plasma and/or thylakoid membranes. The N-terminal region also includes a periplasmic loop region between the TM helices, a HAMP domain, and a PAS domain. Analysis of the enzyme subdomains of the N-terminal region [Shimura 2012]
Molecular weight in Synechocystis sp.: 74500 x * 74500 [Bartsevich 1995]
Cloning in Synechocystis sp.: overexpression in Escherichia coli, histidine kinase Hik34 [Suzuki 2005]; expressed in Escherichia coli BL21(DE3) cells [Michel 2009, Kimura 2009, Sakayori 2009]; gene hik33, the chimeric gene for Hik33n-SphSc, integrated into the chromosomes, is expressed in Synechocystis from the original promoter of the sphS gene, and the copy number of each chimeric gene is exactly one per chromosome, subcloning in Escherichia coli strain JM109. Quantitative expression analysis of unaltered Hik33n-SphSc chimera and mutants under non-stressed conditions and salt-stressed conditions, overview [Shimura 2012]; gene sphS, the chimeric gene for Hik33n-SphSc, integrated into the chromosomes, is expressed in Synechocystis from the original promoter of the sphS gene, and the copy number of each chimeric gene is exactly one per chromosome, subcloning in Escherichia coli strain JM109. Quantitative expression analysis of unaltered Hik33n-SphSc chimera and mutants under non-stressed conditions and salt-stressed conditions, overview [Shimura 2012]
Purification in Synechocystis sp.: coexpressed with a bacterial thioredoxin in Escherichia coli [Park 2000]; recombinant [Suzuki 2005]; Ni-NTA column chromatography and glutathione Sepharose column chromatography [Michel 2009]; HiTrap chelating column chromatography [Kimura 2009]; Ni-NTA column chromatography [Sakayori 2009]
Renaturation in Synechocystis sp.: the refolded recombinant protein is obtained by gradual removal of 6 M urea by sequential dialysis [Sakayori 2009]
Application in Synechocystis sp.: 44 genes for Hiks on the chromosome, Hik34 might act as a negative regulator of the expression of heat-shock genes during normal growth. Hik33 is a cold sensor, participates in the positive regulation of the expression of more than 60% of the cold-inducible genes, is also involved in the perception of hyperosmotic stress and salt stress and transduction of the signals, findings cannot be explained by the current model of two-component systems [Murata 2006]; Hik33, Hik34, Hik16 and Hik41, are involved in perception and transduction of H2O2 signals that regulate the gene expression of 26 of the 77 H2O2-inducible genes with induction factors higher than 4.0, Hik33 is the main contributor [Kanesaki 2007]
Names used in Synechocystis sp.: drug sensory protein A [Bartsevich 1995, Kaneko 1996, Reilly 1988]; phytochrome-like protein cph1 (light-regulated histidine) [Kaneko 1995, Park 2000, Yeh 1997]; histidine kinase Hik10 [Paithoonrangsarid 2004]; histidine kinase Hik16 [Paithoonrangsarid 2004]; histidine kinase Hik33 [Paithoonrangsarid 2004]; histidine kinase Hik34 [Paithoonrangsarid 2004]; histidine kinase Hik41 [Paithoonrangsarid 2004]; Hik34 [Suzuki 2005, Marin 2003, Kanesaki 2007, Cerveny 2015]; Hik16 [Marin 2003, Kanesaki 2007]; Hik41 [Marin 2003, Kanesaki 2007]; Hik1-44 [Murata 2006]; Hik33 [Murata 2006, Kanesaki 2007, Sakayori 2009, Shimura 2012]; histidine kinase [Murata 2006, Kanesaki 2007]; Hik14 [Michel 2009]; Slr1759 (Slr1759 is a multidomain hybrid histidine kinase) [Michel 2009]; Ni2+-sensing histidine kinase NrsS [Kimura 2009]; phosphate-sensing histidine kinase SphS [Kimura 2009]; Hik2 [Kotajima 2014]; sensory transduction histidine kinase UniProt [Kotajima 2014]; slr1147 locus name [Kotajima 2014]; histidine kinase 34 [Cerveny 2015]; SphS [Shimura 2012]

Protein in Arabidopsis thaliana: ETR1 (P49333) [Chang 1993, Chen 2002, Rodriguez 1999, Schaller 1995a, Schaller 1995b, Theologis 2000]; studied in [Wang 2003, Desikan 2008, Klumpler 2009, Voet-van-Vormizeele 2008, Hejatko 2009, Mueller 2009a, Yuan 2016, Bauer 2013]; AHK5 (Q3S4A7) [Pham 2012]; CKI1 (O22267) [Deng 2010, Otrusinova 2017]; AHK1 (Q9SXL4) [Hofmann 2020]
Natural substrates and products in Arabidopsis thaliana: ETR1 acts as an ethylene receptor [Chang 1993, Chen 2002, Rodriguez 1999, Schaller 1995b]; additional information; comment, then products: ETR1 acts as an ethylene receptor (not stated) [Schaller 1995a]; ATP + protein L-histidine -> ADP + protein N-phospho-L-histidine (canonical histidine kinase activity of the transmitter domain of the ETR1 ethylene receptor from Arabidopsis is not required for signal transmission) [Wang 2003]; histidine kinases are part of two-component signal transduction systems that act to integrate environmental stimuli into a cellular response via a phosphotransfer relay mechanism, e.g. involved in stomatal guard cell response to H2O2, regulation of the physiological function, overview [Desikan 2008]; CKI1 interacts with proteins AHP2 and AHP3, but CKI1 is incapable of binding to cytokinins [Deng 2010]
Substrates and products in Arabidopsis thaliana: ETR1 acts as an ethylene receptor; products: (not stated) [Schaller 1995a]; the enzyme performs regulatory autophosphorylation [Desikan 2008]
Metals and ions in Arabidopsis thaliana: Cu2+ (essential cofactor) [Voet-van-Vormizeele 2008]
Inhibitors (-) in Arabidopsis thaliana: cyanide (autokinase activity of the purified ethylene resistant 1 is completely abolished by 2 mM cyanide) [Voet-van-Vormizeele 2008]; ethylene (autokinase activity of the purified ethylene resistant 1 is completely abolished by 2 mM ethylene) [Voet-van-Vormizeele 2008]
Function in Arabidopsis thaliana: malfunction (Arabidopsis mutants lacking HK5 show reduced stomatal closure in response to H2O2, overexpression of HK5 results in constitutively less stomatal closure) [Desikan 2008]; physiological function (functional HK5 histidine kinase is required for H2O2 responses in stomatal guard cells) [Desikan 2008]; malfunction (genetic modifications of cytokinin-independent1 activity in Arabidopsis cause dysfunction of the two-component signaling pathway and defects in procambial cell maintenance, loss-of-function histidine kinase2 and histidine kinase3 mutants show defects in procambium proliferation and an absence of secondary growth) [Hejatko 2009]; physiological function (cytokinin-independent1 and Arabidopsis histidine kinase2 and 3 regulate vascular tissue development in Arabidopsis shoots, the cytokinin-independent activity of CKI1 and cytokinin-induced histidine kinase2 and histidine kinase3 are important for vascular bundle formation in Arabidopsis) [Hejatko 2009]; physiological function (the histidine kinase-related domain of phytochrome A controls the spectral sensitivity and the subcellular distribution of the photoreceptor) [Mueller 2009a]; malfunction (ectopic CKI1 expression generates non-propagating seeds with dual fertilized endosperms and no embryos. CKI1 loss-of-function mutants exhibit gametophytic defects resulting in semi-sterility. Cell specification is defective in cki1 mutant embryo sacs. Autonomous endosperms arise from ectopic central cells in the PRC2 fis2 (fertilization independent 2) mutant) [Yuan 2016]; physiological function (Arabidopsis thaliana endosperm formation requires the cytokinin independent 1 (CKI1) histidine kinase, an activator of the cytokinin signaling pathway, which specifies central cells and restricts egg cell fate. Seeds of flowering plants contain embryos and nutritive endosperm arising from double fertilization of two dimorphic female gametes. The key to specification of only one female gamete for endosperm formation is the regulated localization of the CKI1 histidine kinase by expression control and protein translocation. Dimorphism of the two adjacent gametes is mechanistically established in the syncytial embryo sac by spatially restricted CKI1 expression, followed by translocation of endoplasmic reticulum-localized CKI1 protein via nuclear migration. CKI1-directed specification of the endosperm precursor central cell results in seeds containing an embryo and an endosperm, mechanism, overview) [Yuan 2016]
Function in Arabidopsis thaliana: evolution (the Arabidopsis thaliana genome encodes eight canonical HKs (AHK1-5, ETR1, ERS1, and CKI1), five canonical AHPs (AHP1-5), and one pseudo-AHP (AHP6) that carries an asparagine instead of the critical histidine residue) [Bauer 2013]; structure-function analysis histidine kinase AHK5 bound to its cognate phosphotransfer protein AHP1, overview. AHP1 binds AHK5RD via a prominent hydrogen bond docking ridge and a hydrophobic patch. AHK5RD binds to AHP1-3 with similar, micromolar affinity, consistent with the transient nature of this signaling complex. Architecture of the AHK5RD-AHP1 Interface, overview [Bauer 2013]; malfunction (loss of function of AHK5 also confers tolerance to high salinity, suggesting that AHK5 acts to integrate multiple stress responses. The AHK5 mutant is more resistant to salt stress, the insensitivity of the ahk5-1 mutant in response to salinity is caused by loss of AHK5 function) [Pham 2012]; physiological function (the hybrid histidine kinase Arabidopsis histidine kinase 5 (AHK5) mediates stomatal responses to exogenous and endogenous signals in Arabidopsis thaliana, AHK5 integrates abiotic and biotic stimuli in stomatal guard cells through regulation of H2O2 homeostasis. Role for AHK5 in the regulation of survival following challenge by a hemi-biotrophic bacterium and a necrotrophic fungus, as well as in the growth response to salt stress. AHK5 positively regulates salt sensitivity and contributes to resistance to the bacterium Pseudomonas syringae pv. tomato DC3000 and the fungal pathogen Botrytis cinerea, detailed overview. Function of AHK5 in regulating the production of hormones and redox homeostasis. Enzyme AHK5 functions as a negative regulator of root growth inhibition mediated by abscisic acid/ethylene. AHK5 positively regulates salt-induced root growth inhibition) [Pham 2012]; malfunction (the female gametophytic lethal phenotype of cki1-5 (a null mutant) can be partially rescued by IPT8 or ARR1 (a type-B Arabidopsis RR) driven by a CKI1 promoter. A mutant allele, cki1-8, is cki1-8 is a weak mutant allele with residual CKI1 expression, and can be transmitted through female gametophytes with low frequency, viable homozygous cki1-8 mutant plants that grow larger than wild-type plants, show defective megagametogenesis, and rarely set enlarged seeds. The cki1-8 mutation impairs female gametophyte development, phenotype overview. Mutant cki1-8 responds normally to cytokinin, remarkably smaller siliques are formed in cki1-8 plants than in the wild type) [Deng 2010]
Function in Arabidopsis thaliana: metabolism (gene CKI1 is part of the genetic pathway consisting of CKI1, AHPs, and type-B ARRs in the regulation of female gametophyte development and vegetative growth) [Deng 2010]; physiological function (cytokinin signaling is mediated by a multiple-step phosphorelay. Key components of the phosphorelay consist of the histidine kinase (HK)-type receptors, histidine phosphotransfer proteins (HP), and response regulators (RRs). Histidine kinase CKI1 acts upstream of histidine phosphotransfer proteins to regulate female gametophyte development and vegetative growth, role of AHP proteins in female gametophyte development, overview) [Deng 2010]
Localisation in Arabidopsis thaliana: endoplasmic reticulum (ETR1 of Arabidopsis contains transmembrane domains responsible for ethylene binding and membrane localization) [Chen 2002]; membrane [Schaller 1995b, Hofmann 2020]; cytoplasm [Desikan 2008]; cytosol [Desikan 2008]; plasma membrane [Desikan 2008]; endoplasmic reticulum [Yuan 2016]; cytoplasm (the hybrid histidine kinase is localized in both the cytoplasm and the plasma membrane) [Pham 2012]; plasma membrane (the hybrid histidine kinase is localized in both the cytoplasm and the plasma membrane) [Pham 2012]
Source tissue in Arabidopsis thaliana: guard cell [Desikan 2008]; guard cell (expressed at low levels in guard cells) [Desikan 2008]; leaf [Desikan 2008]; shoot (vascular tissues of inflorescence stems) [Hejatko 2009]; embryonic syncytium [Yuan 2016]; endosperm [Yuan 2016]; female gametophyte [Yuan 2016, Deng 2010]; spatial distribution of endoplasmic reticulum-localized CKI1 in the syncytial embryo sac is mediated by nuclear position and migration, overview [Yuan 2016]; seed [Yuan 2016]; root (AHK5 is most highly expressed in roots) [Pham 2012]; seedling [Pham 2012]; flower [Deng 2010]; flower bud [Deng 2010]; no expression of CKI1 in seedling, roots, stem, and leaves [Deng 2010]; silique [Deng 2010]
Post-translational modification in Arabidopsis thaliana: the enzyme performs regulatory autophosphorylation [Desikan 2008]; phosphoprotein (autophosphorylation) [Voet-van-Vormizeele 2008]; no phosphoprotein (no automodification of AHK1 with ATP is observed) [Hofmann 2020]
Variants in Arabidopsis thaliana: construction of ahk5 T-DNA insertion mutants, Arabidopsis mutants lacking AHK5 show reduced stomatal closure in response to H2O2, which is reversed by complementation with the wild type gene. Overexpression of AHK5 results in constitutively less stomatal closure. Abiotic stimuli that generate endogenous H2O2, such as darkness, nitric oxide and the phytohormone ethylene, also show reduced stomatal closure in the ahk5 mutants. However, ABA causes closure, dark adaptation induces H2O2 production and H2O2 induces NO synthesis in mutants, phenotype, overview [Desikan 2008]; H405A (negative mutation of CKI1) [Hejatko 2009]; generation of CKI1 loss-of-function mutants. Transformation of egg cell to central cell by ectopic CKI1 retains female gametophyte organization [Yuan 2016]; generation of the ahk5-1 mutant containing a T-DNA insertion in the receiver domain of the AHK5 histidine kinase. The AHK5 mutant is more resistant to salt stress. Two complemented lines, PAHK5-AHK5/ahk5-1-1 and PAHK5-AHK5/ahk5-1-4, are generated by complementation of the ahk5-1 mutant with full-length AHK5 including 3205 bases upstream of the ATG start codon [Pham 2012]; the T-DNA insertion is transmitted through female gametophytes at an extremely low frequency in CKI1/cki1-8 plants, while cki1-6 mutation, which carries a T-DNA at a more distal location in the CKI1 promoter than cki1-8 mutatin does not appear to be capable of being transmitted through female gametophytes. The cki1-8 mutation impairs female gametophyte development, cki1-8 mutant phenotype during reproductive development and vegetative growth. Mutant phenotypes, overview [Deng 2010]; D1050A (mutation changes conformation of the beta3-alpha3 loop in solution and shifts residue F1102 to the inactive orientation) [Otrusinova 2017]; D1050E (mutation changes conformation of the beta3-alpha3 loop in solution and shifts residue F1102 to the inactive orientation) [Otrusinova 2017]
Subunits in Arabidopsis thaliana: dimer (2 * 79000) [Schaller 1995b]; homodimer [Hejatko 2009]; monomer (1 * 110000, SDS-PAGE) [Hofmann 2020]; high affinity binding is observed between AHK1 monomers resulting in the formation of the dimer present at physiological conditions. A high affinity interaction is also observed between AHK1 and AHP2 transfer protein [Hofmann 2020]
Molecular weight in Arabidopsis thaliana: 79000 Da (2 * 79000) [Schaller 1995b]; 111000 Da (gel filtration) [Hofmann 2020]
Crystal structure in Arabidopsis thaliana: hanging drop vapor diffusion method, using 2.54 M ammonium sulfate, 15.9% (v/v) glycerol, and 0.1 M MES buffer pH 5.05 [Klumpler 2009]; puriifed kinase AHK5RD in complex with AHP1, X-ray diffraction structure determination and analysis at 1.95 A resolution [Bauer 2013]; structures of free, Mg2+-bound, and beryllofluoridated CKI1RD (a stable analogue of the labile phosphorylated form) are identical and similar to the active state of receiver domains of bacterial response regulator. Mg2+ binding and beryllofluoridation alter the conformational equilibrium of the beta3-alpha3 loop close to the phosphorylation site. Mutations that perturbe the conformational behavior of the beta3-alpha3 loop while keeping the active-site aspartate intact result in suppression of CKI1 function. The beta3-alpha3 loop may directly interact with the ATP-binding site of the CKI1 histidine kinase domain [Otrusinova 2017]
Cloning in Arabidopsis thaliana: gene ahk5, transient expression of GST-tagged full-length AHK5 in Arabidopsis thaliana protoplasts and Nicotiana benthamiana leaf cells the fusion protein in the cytoplasm, independent of whether the GFP tag is fused to the N-terminus or C-terminus of AHK5, expression profile of AHK5 in different tissues and cell types by semi-quantitative RT-PCR [Desikan 2008]; expressed in Escherichia coli BL21(DE3) cells [Klumpler 2009]; expressed in Escherichia coli strains BL21(DE3), C41 (DE3), and C43 (DE3) [Voet-van-Vormizeele 2008]; ectopic CKI1 expression in all nuclei of the female gametophyte, under the pAKV promoter using the pOp/LhG4 transactivation system, generates non-propagating seeds with dual fertilized endosperms and no embryos, phenotypes, detailed overview [Yuan 2016]; overexpression of nonreceptor-type HK gene cytokinin independent1 (CKI1) activates cytokinin signaling, quantitative RT-PCR expression analysis [Deng 2010]; expression in Escherichia coli [Hofmann 2020]
Purification in Arabidopsis thaliana: HiTrap Zn2+-chelating column chromatography, Superdex 75 gel filtration [Klumpler 2009]; Ni-NTA column chromatography and G25 gel filtration [Voet-van-Vormizeele 2008]; recombinant protein, 1% (w/v) FosCholine-16 is most efficient in solubilizing the recombinant histidine kinase from the bacterial membranes [Hofmann 2020]
Names used in Arabidopsis thaliana: ethylene receptor [Chang 1993, Chen 2002, Rodriguez 1999, Schaller 1995a, Schaller 1995b, Theologis 2000]; ETR1 [Chang 1993, Chen 2002, Voet-van-Vormizeele 2008]; ETR1 ethylene receptor [Wang 2003]; AHK5 [Desikan 2008, Bauer 2013, Pham 2012]; hK5 [Desikan 2008]; AHK5 belongs to the the canonical HK class of proteins in Arabidopsis thaliana [Desikan 2008]; CKI1RD [Klumpler 2009]; histidine kinase CKI1 [Klumpler 2009, Deng 2010]; HK cytokinin-independent1 [Klumpler 2009]; ethylene resistant 1 (the carboxyl-terminal part of ethylene resistant 1 consists of a histidine kinase domain and a response regulator domain) [Voet-van-Vormizeele 2008]; CKI1 [Hejatko 2009, Deng 2010, Otrusinova 2017]; cytokinin-independent1 [Hejatko 2009]; His kinase [Hejatko 2009]; histidine kinase2 [Hejatko 2009]; histidine kinase3 [Hejatko 2009]; HK2 [Hejatko 2009]; hK3 [Hejatko 2009]; PhyA [Mueller 2009a]; phytochrome A [Mueller 2009a]; AHK [Yuan 2016]; Arabidopsis histidine kinase [Yuan 2016]; CKI1 histidine kinase [Yuan 2016]; cytokinin independent I histidine kinase [Yuan 2016]; Arabidopsis histidine kinase 5 [Pham 2012]; hybrid histidine kinase [Pham 2012]; At2g47430 [Deng 2010]; cytokinin independent1 [Deng 2010]; CYTOKININ-INDEPENDENT 1 [Otrusinova 2017]; AHK1 [Hofmann 2020]

References:
[Bartsevich 1995] Bartsevich, V.V.; Shestakov, S.V. The dspA gene product of the cyanobacterium Synechocystis sp. strain PCC 6803 influences sensitivity to chemically different growth inhibitors and has amino acid similarity to histidine protein kinases (1995), Microbiology, 141, 2915-2920.
[Kaneko 1996] Kaneko, T.; Sato, S.; Kotani, H.; et al. Sequence analysis of the genome of the unicellular cyanobacterium Synechocystis sp. strain PCC6803. II. Sequence determination of the entire genome and assignment of potential protein-coding regions (1996), DNA Res., 3, 109-136.
[Reilly 1988] Reilly, P.; Hulmes, J.D.; Pan, Y.C.; Nelson, N. Molecular cloning and sequencing of the psaD gene encoding subunit II of photosystem I from the cyanobacterium, Synechocystis sp. PCC 6803 (1988), J. Biol. Chem., 263, 17658-17662.
[Chang 1993] Chang, C.; Kwok, S.F.; Bleecker, A.B.; Meyerowitz, E.M. Arabidopsis ethylene-response gene ETR1: similarity of product to two-component regulators (1993), Science, 262, 539-544.
[Chen 2002] Chen, Y.F.; Randlett, M.D.; Findell, J.L.; Schaller, G.E. Localization of the ethylene receptor ETR1 to the endoplasmic reticulum of Arabidopsis (2002), J. Biol. Chem., 277, 19861-19866.
[Rodriguez 1999] Rodriguez, F.I.; Esch, J.J.; Hall, A.E.; Binder, B.M.; Schaller, G.E.; Bleecker, A.B. A copper cofactor for the ethylene receptor ETR1 from Arabidopsis (1999), Science, 283, 996-998.
[Schaller 1995a] Schaller, G.E.; Bleecker, A.B. Ethylene-binding sites generated in yeast expressing the Arabidopsis ETR1 gene (1995), Science, 270, 1809-1811.
[Schaller 1995b] Schaller, G.E.; Ladd, A.N.; Lanahan, M.B.; Spanbauer, J.M.; Bleecker, A.B. The ethylene response mediator ETR1 from Arabidopsis forms a disulfide-linked dimer (1995), J. Biol. Chem., 270, 12526-12530.
[Theologis 2000] Theologis, A.; Ecker, J.R.; Palm, C.J.; et al. Sequence and analysis of chromosome 1 of the plant Arabidopsis thaliana (2000), Nature, 408, 816-820.
[Kaneko 1995] Kaneko, T.; Tanaka, A.; Sato, S.; Kotani, H.; Sazuka, T.; Miyajima, N.; Sugiura, M.; Tabata, S. Sequence analysis of the genome of the unicellular cyanobacterium Synechocystis sp. strain PCC6803. I. Sequence features in the 1 Mb region from map positions 64% to 92% of the genome (1995), DNA Res., 2; 153-166, 191-158.
[Park 2000] Park, C.M.; Shim, J.Y.; Yang, S.S.; Kang, J.G.; Kim, J.I.; Luka, Z.; Song, P.S. Chromophore-apoprotein interactions in Synechocystis sp. PCC6803 phytochrome Cph1 (2000), Biochemistry, 39, 6349-6356.
[Yeh 1997] Yeh, K.C.; Wu, S.H.; Murphy, J.T.; Lagarias, J.C. A cyanobacterial phytochrome two-component light sensory system (1997), Science, 277, 1505-1508.
[Paithoonrangsarid 2004] Paithoonrangsarid, K.; Shoumskaya, M.A.; Kanesaki, Y.; Satoh, S.; Tabata, S.; Los, D.A.; Zinchenko, V.V.; Hayashi, H.; Tanticharoen, M.; Suzuki, I.; Murata, N. Five histidine kinases perceive osmotic stress and regulate distinct sets of genes in Synechocystis (2004), J. Biol. Chem., 279, 53078-53086.
[Suzuki 2005] Suzuki, I.; Kanesaki, Y.; Hayashi, H.; Hall, J.J.; Simon, W.J.; Slabas, A.R.; Murata, N. The histidine kinase Hik34 is involved in thermotolerance by regulating the expression of heat shock genes in Synechocystis (2005), Plant Physiol., 138, 1409-1421.
[Wang 2003] Wang, W.; Hall, A.E.; O'Malley, R.; Bleecker, A.B. Canonical histidine kinase activity of the transmitter domain of the ETR1 ethylene receptor from Arabidopsis is not required for signal transmission (2003), Proc. Natl. Acad. Sci. USA, 100, 352-357.
[Marin 2003] Marin, K.; Suzuki, I.; Yamaguchi, K.; Ribbeck, K.; Yamamoto, H.; Kanesaki, Y.; Hagemann, M.; Murata, N. Identification of histidine kinases that act as sensors in the perception of salt stress in Synechocystis sp. PCC 6803 (2003), Proc. Natl. Acad. Sci. USA, 100, 9061-9066.
[Murata 2006] Murata, N.; Los, D.A. Histidine kinase Hik33 is an important participant in cold-signal transduction in cyanobacteria (2006), Physiol. Plant., 126, 17-27.
[Kanesaki 2007] Kanesaki, Y.; Yamamoto, H.; Paithoonrangsarid, K.; Shoumskaya, M.; Suzuki, I.; Hayashi, H.; Murata, N. Histidine kinases play important roles in the perception and signal transduction of hydrogen peroxide in the cyanobacterium, Synechocystis sp. PCC 6803 (2007), Plant J., 49, 313-324.
[Desikan 2008] Desikan, R.; Horak, J.; Chaban, C.; Mira-Rodado, V.; Witthoeft, J.; Elgass, K.; Grefen, C.; Cheung, M.K.; Meixner, A.J.; Hooley, R.; Neill, S.J.; Hancock, J.T.; Harter, K. The histidine kinase AHK5 integrates endogenous and environmental signals in Arabidopsis guard cells (2008), PLoS ONE, 3, e2491.
[Klumpler 2009] Klumpler, T.; Pekarova, B.; Marek, J.; Borkovcova, P.; Janda, L.; Hejatko, J. Cloning, purification, crystallization and preliminary X-ray analysis of the receiver domain of the histidine kinase CKI1 from Arabidopsis thaliana (2009), Acta Crystallogr. Sect. F, 65, 478-481.
[Michel 2009] Michel, K.P.; Schroeder, A.K.; Zimmermann, M.; Brandt, S.; Pistorius, E.K.; Frankenberg-Dinkel, N.; Staiger, D. The hybrid histidine kinase Slr1759 of the cyanobacterium Synechocystis sp. PCC 6803 contains FAD at its PAS domain (2009), Arch. Microbiol., 191, 553-559.
[Kimura 2009] Kimura, S.; Shiraiwa, Y.; Suzuki, I. Function of the N-terminal region of the phosphate-sensing histidine kinase, SphS, in Synechocystis sp. PCC 6803 (2009), Microbiology, 155, 2256-2264.
[Voet-van-Vormizeele 2008] Voet-van-Vormizeele, J.; Groth, G. Ethylene controls autophosphorylation of the histidine kinase domain in ethylene receptor ETR1 (2008), Mol. Plant, 1, 380-387.
[Sakayori 2009] Sakayori, T.; Shiraiwa, Y.; Suzuki, I. A Synechocystis homolog of SipA protein, Ssl3451, enhances the activity of the histidine kinase Hik33 (2009), Plant Cell Physiol., 50, 1439-1448.
[Hejatko 2009] Hejatko, J.; Ryu, H.; Kim, G.T.; Dobesova, R.; Choi, S.; Choi, S.M.; Soucek, P.; Horak, J.; Pekarova, B.; Palme, K.; Brzobohaty, B.; Hwang, I. The histidine kinases cytokinin-independent1 and Arabidopsis histidine kinase2 and 3 regulate vascular tissue development in Arabidopsis shoots (2009), Plant Cell, 21, 2008-2021.
[Mueller 2009a] Mueller, R.; Fernandez, A.P.; Hiltbrunner, A.; Schaefer, E.; Kretsch, T. The histidine kinase-related domain of Arabidopsis phytochrome A controls the spectral sensitivity and the subcellular distribution of the photoreceptor (2009), Plant Physiol., 150, 1297-1309.
[Yuan 2016] Yuan, L.; Liu, Z.; Song, X.; Johnson, C.; Yu, X.; Sundaresan, V. The CKI1 histidine kinase specifies the female gametic precursor of the endosperm (2016), Dev. Cell, 37, 34-46.
[Kotajima 2014] Kotajima, T.; Shiraiwa, Y.; Suzuki, I. Functional analysis of the N-terminal region of an essential histidine kinase, Hik2, in the cyanobacterium Synechocystis sp. PCC 6803 (2014), FEMS Microbiol. Lett., 351, 88-94.
[Cerveny 2015] Cerveny, J.; Sinetova, M.A.; Zavrel, T.; Los, D.A. Mechanisms of high temperature resistance of Synechocystis sp. PCC 6803: an impact of histidine kinase 34 (2015), Life, 5, 676-699.
[Bauer 2013] Bauer, J.; Reiss, K.; Veerabagu, M.; Heunemann, M.; Harter, K.; Stehle, T. Structure-function analysis of Arabidopsis thaliana histidine kinase AHK5 bound to its cognate phosphotransfer protein AHP1 (2013), Mol. Plant, 6, 959-970.
[Pham 2012] Pham, J.; Liu, J.; Bennett, M.H.; Mansfield, J.W.; Desikan, R. Arabidopsis histidine kinase 5 regulates salt sensitivity and resistance against bacterial and fungal infection (2012), New Phytol., 194, 168-180.
[Shimura 2012] Shimura, Y.; Shiraiwa, Y.; Suzuki, I. Characterization of the subdomains in the N-terminal region of histidine kinase Hik33 in the cyanobacterium Synechocystis sp. PCC 6803 (2012), Plant Cell Physiol., 53, 1255-1266.
[Deng 2010] Deng, Y.; Dong, H.; Mu, J.; Ren, B.; Zheng, B.; Ji, Z.; Yang, W.C.; Liang, Y.; Zuo, J. Arabidopsis histidine kinase CKI1 acts upstream of histidine phosphotransfer proteins to regulate female gametophyte development and vegetative growth (2010), Plant Cell, 22, 1232-1248.
[Otrusinova 2017] Otrusinova, O.; Demo, G.; Padrta, P.; Jasenakova, Z.; Pekarova, B.; Gelova, Z.; Szmitkowska, A.; Kaderavek, P.; Jansen, S.; Zachrdla, M.; Klumpler, T.; Marek, J.; Hritz, J.; Janda, L.; Iwai, H.; Wimmerova, M.; Hejatko, J.; Zidek, L. Conformational dynamics are a key factor in signaling mediated by the receiver domain of a sensor histidine kinase from Arabidopsis thaliana (2017), J. Biol. Chem., 292, 17525-17540 .
[Hofmann 2020] Hofmann, A.; Mueller, S.; Drechsler, T.; Berleth, M.; Caesar, K.; Rohr, L.; Harter, K.; Groth, G. High-level expression, purification and initial characterization of recombinant Arabidopsis histidine kinase AHK1 (2020), Plants (Basel), 9, 304 .